L-lysine biosynthesis via DAP pathway in Mycolicibacterium vanbaalenii (strain DSM 7251 / JCM 13017 / BCRC 16820 / KCTC 9966 / NRRL B-24157 / PYR-1) (Mycobacterium vanbaalenii)

Class: Amino-acid biosynthesis

Sub-pathway: (S)-tetrahydrodipicolinate from L-aspartate
Step 4 of 4: 4-hydroxy-tetrahydrodipicolinate reductase, gene dapB (Mvan_2374), UniProt A1T7N8, EC 1.17.1.8
  (S)-2,3,4,5-tetrahydrodipicolinate + NAD(+) + H2O = (2S,4S)-4-hydroxy-2,3,4,5-tetrahydrodipicolinate + NADH + H(+) [RHEA:35323]
  (S)-2,3,4,5-tetrahydrodipicolinate + NADP(+) + H2O = (2S,4S)-4-hydroxy-2,3,4,5-tetrahydrodipicolinate + NADPH + H(+) [RHEA:35331]
  Location: Cytoplasm
  Function: Catalyzes the conversion of 4-hydroxy-tetrahydrodipicolinate (HTPA) to tetrahydrodipicolinate.
  Evidence for the pathway: by sequence model

Sub-pathway: DL-2,6-diaminopimelate from LL-2,6-diaminopimelate
Step 1 of 1: Diaminopimelate epimerase, gene dapF (Mvan_2435), UniProt A1T7U8, EC 5.1.1.7
  (2S,6S)-2,6-diaminopimelate = meso-2,6-diaminopimelate [RHEA:15393]
  Location: Cytoplasm
  Evidence for the pathway: by sequence model
